(4E,9R,11R)-9,11-dihydroxy-2,4-dimethyl-3-oxodotriacont-4-enoate (cpd34567) in ModelSEED biochemistry

formula C34H63O5, charge -1, mass 551.869; SMILES CCCCCCCCCCCCCCCCCCCCC[C@@H](O)C[C@H](O)CCC/C=C(\C)C(=O)C(C)C(=O)[O-]; InChIKey IVCULXQLDUJYOK-MDGBNMDXSA-M

Synonyms: C34-carboxyphthiodiolenone

MetaCyc CPD-18672

Formed in:
- H2O + C34-carboxyphthiodiolenone-PpsAE <=> H+ + ACP + (4E,9R,11R)-9,11-dihydroxy-2,4-dimethyl-3-oxodotriacont-4-enoate (rxn42232, EC 3.1.2.M1)
Consumed in:
- H+ + (4E,9R,11R)-9,11-dihydroxy-2,4-dimethyl-3-oxodotriacont-4-enoate => CO2 + (4E)-9,11-dihydroxy-4-methyldotriacont-4-en-3-one (rxn48022)